Antibody production by B cells and antibody-mediated immune response in CHB infection
The Multiple Functions of B Cells in Chronic HBV Infection. Ying Cai, et al. Front Immunol. 2020;11:582292. PMC7767983, F1

Antibody production by B cells and antibody-mediated immune response in CHB infection. B cells can produce antibodies, such as anti-HBs, anti-HBc and self-antibodies, and subsequently mediate an antiviral immune response or self-reaction via various potential mechanisms in CHB infection. (1) Anti-HBs antibodies bind to HBsAg to block viral entry and replication; (2) anti-HBs antibodies bind HBsAg and induce cellular phagocytosis of Kupffer cells to consume HBV (ADCP); (3) anti-HBs antibodies bind HBsAg and induce the release of perforin/granzyme in NK cells to eliminate HBV-infected hepatocytes (ADCC); (4) anti-HBs antibodies participate in forming immune complexes and bind to dendritic cells to induce a T cell response; (5) anti-HBc IgG binds HBcAg to induce hepatocyte lysis via the classical complement activation pathway initiating from C1 (CDC); (6) self-antibodies participate in an autoimmune reaction to aggravate liver inflammation. ADCC, antibody-dependent cellular cytotoxicity; ADCP, antibody-dependent cellular phagocytosis; CDC, compliment-dependent cytotoxicity.

Possible Mus musculus genes, matched automatically to the figure's text: Ell, El1, ac
